A KEGG ortholog group

Functional classification
* KEGG Orthology (KO) > Brite Hierarchies > Protein families: genetic information processing > Transcription factors
* Transcription factors > Prokaryotic type > Helix-turn-helix > LysR family

Name of this ortholog: LysR family transcriptional regulator, salicylic acid-responsive activator of bsdBCD
KEGG ortholog K21755
Symbol: bsdA

Genes in model organisms
* Bacillus subtilis subsp. subtilis 168: yclA

Cross-references
* COG: COG0583

References
* Duy NV et al. The proteome and transcriptome analysis of Bacillus subtilis in response to salicylic acid. Proteomics 7:698-710 (2007) PMID:17295427
